# hrcA regulon

Organism: Bacillus subtilis subsp. subtilis str. 168
Source: Abasy Atlas

Repressed targets (9):
- prmA (BSU25450), ribosomal protein L11 methyltransferase: weak evidence
- groL (BSU06030), chaperonin large subunit: weak evidence
- rsmE (BSU25440), methylase of U1498 in 16S rRNA: weak evidence
- mtaB (BSU25430), tRNA N(6)-threonylcarbamoyladenosine (t(6)A) methylthiotransferase: weak evidence
- hrcA (BSU25490), heat-inducible transcription repressor HrcA: weak evidence
- grpE (BSU25480), heat shock protein GrpE: weak evidence
- groS (BSU06020), chaperonin small subunit: weak evidence
- dnaK (BSU25470), chaperone protein DnaK: weak evidence
- dnaJ (BSU25460), chaperone protein DnaJ: weak evidence

Regulator gene: BSU25490, transcriptional regulator of heat-shock genes
